DNA Damage Signaling Assessed in Individual Cells in Relation to the Cell Cycle Phase and Induction of Apoptosis
DNA Damage Signaling Assessed in Individual Cells in Relation to the Cell Cycle Phase and Induction of Apoptosis. Zbigniew Darzynkiewicz, et al. Crit Rev Clin Lab Sci. ;49(5-6):199-217. PMC3522801, F2

DNA damage (induction of DSBs) triggers activation of ATM () which in turn phosphorylates Chk2 on Thr68 causing its dimerization. In response to replication stress rather than DSB Chk2 can be phosphorylated by ATR. Within the dimer Chk2 is further phosphorylated at Thr383, Thr387 and Ser516 which leads to its dissociation onto monomers. Both multi-phosphorylated dimers and monomers are enzymatically active and able to phosphorylate the downstream substrates. Among these substrates are the Cdc25C and Cdc25A phosphatases whose phosphorylation by Chk2 promotes binding to a 14-3-3 protein thereby preventing translocation into the nucleus and dephosphorylation of inhibitory phosphorylation at Thr14 and Tyr15 on cyclin/CDK complexes. This halts cell cycle transitions from G2 to M (Cdc25C) and G1 to S, (Cdc25A) respectively. Phosphorylation of Cdc25 phosphatases also accelerates their proteasomal degradation. A redundant mechanism of cell arrest in G1 involves phosphorylation of p53 by Chk2 which may lead to upregulation of the cdk2 inhibitor p21CIP1/WAF1. Phosphorylation of p53 may also result in upregulation of the pro-apoptotic protein Bax. Apoptosis may additionally be promoted by phosphorylation of PML and E2F-1. Phosphorylation of BRCA1 engages it in the DNA repair pathway.

Possible Homo sapiens genes, matched automatically to the figure's text: ATM, ATR, CDC25C, CDC25A, PML, BRCA1, CDK1, CDK2, BAX
